Organism: Homo sapiens
Source: DisGeNet, disease

Members (133):
1. ACP3, ACRBP, ADCY7, ALOX12, ANKRD9, AOPEP, APOBEC3A, AQP9, AREG, AVL9, B4GALT5, BEND2, BLTP3B, BTG1, BTG3, C2orf88, C8B, C9orf72, CALD1, CAMSAP1, CD14, CD83, CD8B, CLU, CMTM2, CREM, CTLA4, CTTN, CXCL1, CXCR2, CXCR4, DAPK1, DDIT3, DUSP1, DUSP2, DUSP4, DYSF, EGF, EGR1, ELF2, ETNK1, ETV6, FAM20A, FAXDC2, FCGR1A, FCHSD2, FOS, FOSB, FOSL2, FOXP1
2. GADD45A, GMPR, GNG11, GP1BB, H2AC4, H2BC7, HBEGF, HERPUD2, HLA-DRB1, HSPA6, IGF1R, IL1RN, IL6, ITGA2B, ITGB5, JMJD1C, JUN, KAT6B, KCNJ15, KLF4, KRAS, LACC1, LILRA5, LPP, MAD1L1, MAFF, MAML2, MAP2, MAPK1, MEX3C, MIF, MIR22HG, MS4A4A, MSN, MTSS1, MYZAP, NDEL1, NR4A2, NR4A3, NRG1, OLR1, OSM, PACSIN2, PCYT1B, PER1, PGM5, PLAUR, PLK2, PLOD2, PROS1
3. R3HDM2, RASGEF1B, RBM47, RERE, RHOBTB1, RNF103, SH3BGRL2, SIK1, SIPA1L1, SLC11A1, SLC22A16, SLC2A3, SMAD3, STAB1, STAT3, STIM1, TCF7L2, TFDP1, TFPI, THBS1, TNFAIP6, TNFAIP8, TNFRSF10C, TNIK, TREML1, TTLL5, TUBB2A, UBE2E1, UBE3C, WASF3, WWOX, ZFAND3, ZFC3H1

Category: Juvenile-Onset Still Disease